5'-acetylphosphoadenosine (Homo sapiens): relations recorded in Recon X
Pathway Commons derived these pairs by rule from the database's reactions. Any PMIDs belong to those reactions, and may not test the pair.

5'-acetylphosphoadenosine is produced from acetate [PMID 238571, 2901103, 10843999, 14086739].
5'-acetylphosphoadenosine is used to produce acetyl-CoA(4-) [PMID 238571, 2901103, 10843999, 14086739]; adenosine 5'-monophosphate [PMID 238571, 2901103, 10843999, 14086739].
5'-acetylphosphoadenosine reacts with coenzyme A(4-) [PMID 238571, 2901103, 10843999, 14086739].